A KEGG ortholog group

Pathways:
  Calcium signaling pathway (map04020)
  cGMP-PKG signaling pathway (map04022)
  Phosphatidylinositol signaling system (map04070)
  Oocyte meiosis (map04114)
  Apoptosis (map04210)
  Cellular senescence (map04218)
  Vascular smooth muscle contraction (map04270)
  Apelin signaling pathway (map04371)
  Osteoclast differentiation (map04380)
  Gap junction (map04540)
  Platelet activation (map04611)
  NOD-like receptor signaling pathway (map04621)
  C-type lectin receptor signaling pathway (map04625)
  Circadian entrainment (map04713)
  Long-term potentiation (map04720)
  Retrograde endocannabinoid signaling (map04723)
  Glutamatergic synapse (map04724)
  Cholinergic synapse (map04725)
  Serotonergic synapse (map04726)
  Dopaminergic synapse (map04728)
  Long-term depression (map04730)
  Taste transduction (map04742)
  Inflammatory mediator regulation of TRP channels (map04750)
  Insulin secretion (map04911)
  GnRH signaling pathway (map04912)
  Estrogen signaling pathway (map04915)
  Thyroid hormone synthesis (map04918)
  Oxytocin signaling pathway (map04921)
  Glucagon signaling pathway (map04922)
  Renin secretion (map04924)
  Aldosterone synthesis and secretion (map04925)
  Cortisol synthesis and secretion (map04927)
  Parathyroid hormone synthesis, secretion and action (map04928)
  GnRH secretion (map04929)
  Cushing syndrome (map04934)
  Growth hormone synthesis, secretion and action (map04935)
  Salivary secretion (map04970)
  Gastric acid secretion (map04971)
  Pancreatic secretion (map04972)
  Alzheimer disease (map05010)
  Parkinson disease (map05012)
  Amyotrophic lateral sclerosis (map05014)
  Spinocerebellar ataxia (map05017)
  Prion disease (map05020)
  Pathways of neurodegeneration - multiple diseases (map05022)
  Shigellosis (map05131)
  Human cytomegalovirus infection (map05163)
  Kaposi sarcoma-associated herpesvirus infection (map05167)
  Human immunodeficiency virus 1 infection (map05170)
  Proteoglycans in cancer (map05205)

Diseases:
  Charcot-Marie-Tooth disease (H00264)
  Type 1 diabetes mellitus (H00408)

Functional classification:
  KEGG Orthology (KO) > Brite Hierarchies > Protein families: metabolism > Protein phosphatases and associated proteins
  KEGG Orthology (KO) > Brite Hierarchies > Protein families: signaling and cellular processes > Ion channels
  Protein phosphatases and associated proteins > Protein serine/threonine phosphatases > Phosphoprotein phosphatases (PPPs) > Protein phosphatase-1 > PP1-interacting proteins (PIPs)
  Ion channels > Ligand-gated channels > IP3 receptor

Name of this ortholog: inositol 1,4,5-triphosphate receptor type 3
KEGG ortholog K04960
Symbol: ITPR3

Genes in model organisms:
  Homo sapiens (human): ITPR3
  Mus musculus (house mouse): Itpr3
  Rattus norvegicus (rat): Itpr3
  Danio rerio (zebrafish): itpr3

Cross-references:
  GO: 0005220
  TC: 1.A.3.2

References:
  Iwai M et al. Molecular cloning of mouse type 2 and type 3 inositol 1,4,5-trisphosphate receptors and identification of a novel type 2 receptor splice variant. J Biol Chem 280:10305-17 (2005) doi:10.1074/jbc.M413824200
